Organism: Escherichia coli K-12 MG1655
EC: 2.7.1.-
Location: Cytoplasm (Potential)
General function: Involved in protein-N(PI)-phosphohistidine-sugar phosphotransferase activity
Specific function: The phosphoenolpyruvate-dependent sugar phosphotransferase system (sugar PTS), a major carbohydrate active -transport system, catalyzes the phosphorylation of incoming sugar substrates concomitantly with their translocation across the cell membrane. This system is involved in N-acetylgalactosamine transport

Pathways
Amino sugar and nucleotide sugar metabolism (ec00520); Ascorbate and aldarate metabolism (ec00053); Fructose and mannose metabolism (ec00051); Galactose metabolism (ec00052); Glycolysis / Gluconeogenesis (ec00010); Metabolic pathways (eco01100); Microbial metabolism in diverse environments (ec01120); Pentose phosphate pathway (ec00030); Starch and sucrose metabolism (ec00500)

Reactions
Protein EIIB N(pi)-phospho-L-histidine/cysteine + Sucrose => protein EIIB + sugar phosphate (PMID 22102590)
Protein N(pi)-phospho-L-histidine + Sugar <=> Protein histidine + Sugar phosphate (R03076)
D-Galactosamine + Protein N(pi)-phospho-L-histidine <=> D-Galactosamine 6-phosphate + Protein histidine

Metabolites
D-Galactosamine; D-Galactosamine 6-phosphate; Sucrose

Gene Ontology
Component: cell part; cytoplasm; intracellular part
Function: carbohydrate transmembrane transporter activity; protein-N(PI)-phosphohistidine-sugar phosphotransferase activity; substrate-specific transmembrane transporter activity; transmembrane transporter activity; transporter activity
Process: carbohydrate transport; establishment of localization; phosphoenolpyruvate-dependent sugar phosphotransferase system; transport

References
PMID 9278503, PMID 10931310, PMID 16738553, PMID 8932697

Protein: N-acetylgalactosamine-specific phosphotransferase enzyme IIB component 1 (agaB, b3138, UniProt P42909); also called EIIB-Aga, PTS system N-acetylgalactosamine-specific EIIB component 1